docosahexaenoate biosynthesis I (lower eukaryotes)

Source: MetaCyc pathway diagram

Processes:
1. coenzyme A + a [glycerolipid]-(5Z,8Z,11Z,14Z,17Z)-icosapentaenoate => (5Z,8Z,11Z,14Z,17Z)-icosapentaenoyl-CoA + a glycerolipid
2. malonyl-CoA + H+ + (5Z,8Z,11Z,14Z,17Z)-icosapentaenoyl-CoA => coenzyme A + (5Z,8Z,11Z,14Z,17Z)-3-oxodocosapentaenoyl-CoA + CO2
   catalysed by: C20 Δ5-polyunsaturated fatty acyl-CoA elongase; polyunsaturated long-chain fatty acid elongase 5 [membrane]; polyunsaturated long-chain fatty acid elongase 2 [endoplasmic reticulum membrane]
3. H+ + (5Z,8Z,11Z,14Z,17Z)-3-oxodocosapentaenoyl-CoA + NAD(P)H => (3R,5Z,8Z,11Z,14Z,17Z)-3-hydroxydocosapentaenoyl-CoA + NAD(P)+
   catalysed by: YKL055C
4. (3R,5Z,8Z,11Z,14Z,17Z)-3-hydroxydocosapentaenoyl-CoA => (2E,7Z,10Z,13Z,16Z,19Z)-docosahexaenoyl-CoA + H2O
5. (2E,7Z,10Z,13Z,16Z,19Z)-docosahexaenoyl-CoA + A(H2) => (7Z,10Z,13Z,16Z,19Z)-docosapentaenoyl-CoA + A
6. a glycerolipid + (7Z,10Z,13Z,16Z,19Z)-docosapentaenoyl-CoA => coenzyme A + a [glycerolipid](7Z,10Z,13Z,16Z,19Z)-docosapentaenoate
7. 2 a ferrocytochrome b5 + a [glycerolipid](7Z,10Z,13Z,16Z,19Z)-docosapentaenoate + O2 + 2 H+ => 2 H2O + a [glycerolipid]-(4Z,7Z,10Z,13Z,16Z,19Z)-docosahexaenoate + 2 a ferricytochrome b5
   catalysed by: acyl-lipid 4-desaturase

Identifier: PWY-7053
